MNXR204412: reaction in the MetaNetX namespace

Reaction: 11(Z),14(Z)-Eicosadienoic acid [side 1] + H(+) [side 2] + ADP [side 2] + phosphate [side 2] = 11(Z),14(Z)-Eicosadienoic acid [side 2] + ATP [side 2] + H2O [side 2]
Mass and charge balanced. Transport between compartments.

The same reaction in each source database:
- VMH CE4843t: Water [cytosol] + ATP [cytosol] + Cis,Cis-11,14-Eicosadienoic Acid [cytosol] => h [cytosol] + ADP [cytosol] + hydrogenphosphate [cytosol] + Cis,Cis-11,14-Eicosadienoic Acid [extracellular]
- VMH HMR_0431: Water [cytosol] + ATP [cytosol] + Eicosadienoic acid [cytosol] => h [cytosol] + ADP [cytosol] + hydrogenphosphate [cytosol] + Eicosadienoic acid [extracellular]
